GK2 (Homo sapiens): relations recorded in KEGG
The pairs below are inferred automatically from reactions and complexes. Any citations are for those, not for the pair itself.

GK2 catalyses a step that follows the step catalysed by ADPRM; GPD1L; GPD2.
GK2 catalyses a step that precedes the step catalysed by GPD1L; GPD2 [PMID 8549872, 11385633].